SynGO synapse annotation of A0A4D6IX63
GO-CAM causal activity model. Organism: not stated.
Rationale: Figure 1: RPS23RG1 knockout mice exhibit learning and memory deficits and synaptic plasticity impairment. Figure 2: postsynapse maturation and synapse density was impaired in RPS23RG1 knockout mice. Figure 3, 4: RPS23RG1 knockout enhanced PSD93 (DLG2) and PSD95 (DLG4) turnover. Figure 4c, S7, S7: pulldown of endogenous RPS23RG1 in wildtype and RPS23RG1-knockout mice showed interaction with PSD93 (DLG2) and PSD95 (DLG4), competing for binding with MDM2 and thus attenuating ubiquitination. Figure 4d: confocal imaging of overexpressed human HA-tagged RPS23RG1 in mouse primary neuronal cultures showed partial co-localization with PSD93 (DLG2) and PSD95 (DLG4).. Experimental description: annotated the confocal localization evidence in Figure 4d; "HA-tagged human RR1 was transfected into WT mouse primary neurons at DIV4."

Annotated activities:
1. activity of A0A4D6IX63 [cell-based assay, confocal microscopy, direct assay, electron microscopy, immunodetection assay, over expression analysis, patch-clamp recording: PMID 30292394]
   part of: regulation of protein catabolic process at postsynapse, modulating synaptic transmission [PMID 30292394]

Gene products: A0A4D6IX63